Kidney Function - Descending Limb of the Loop of Henle
Source: PathBank, through Pathway Commons. Organism: Homo sapiens.
These relations were computed from reaction records, so a cited paper may support only one of the underlying steps.

Relations between its molecules:
Each of AQP1, AQP2, AQP3 controls transport of the chemical water [PMID 1373524, 1510932, 3049610, 7503232, 7510718, 7526388 and 54 more].

Genes (3): AQP1, AQP2, AQP3
Small molecules (1): water